Bidot2008 - Mathematical modelling of T cell activation kinetics (BioModels MODEL1910290003)

Mathematical modeling representing Tcell actiavtion regualtion by TCR, IL2 and other players.
Publication: Mathematical modeling of T-cell activation kinetic. | Bidot C, Gruy F, Haudin CS, El Hentati F, Guy B, Lambert C | Journal of computational biology : a journal of computational molecular cell biology , 1/ 2008 , Volume 15 , Issue 1 , pages: 105-128 , PubMed ID: 18271720 | Ecole Nationale SupĂ©rieure des Mines, Immunology Laboratory, University Hospital of St. Etienne, France. | T-cell activation is a crucial step in mounting of the immune response. The dynamics of T-cell receptor (TCR) specific recognition of peptide presented by major histocompatibility complex (MHC) molecule decides the fate of the T cell. Several biochemical interactions interfere resulting in a highly complex mechanism that would be difficult to understand without computer help. The aim of the present study was to define a mathematical model in order to approach the kinetics of monoclonal T-cell-specific activation. The reaction scheme was first described and the model was tested using experimental parameters from the published data. Simulations were concordant with experimental data showing proportional decrease of membrane TCR and production of interleukin-2 (IL-2). Agonist and antagonist peptides induce different levels of intracellular signal that could make the yes or no decision for entry to cell cycle. Different conditions (peptide concentrations, initial TCR density and exogenous IL-2 levels) can be tested. Several parameters are missing for parameters estimation and adjustment before it could be adapted for a polyclonal T-cell reaction model. However, the model should be of interest in setting experiments, simulation of clinical responses and optimization of preventive or therapeutic immunotherapy.

Format: SBML (L2V4)